# Synthesis; Transfer of phosphoribosyl group: reactions of human microbiome metabolites

Source: MiMeDB, the Microbial Metabolites Database

## Reactions (main precursor => main product)
2-Aminobenzoic acid => N-(5-phosphoribosyl)-anthranilate; enzyme: Bifunctional protein TrpGD; found in 1 microbe, among them Escherichia coli; source PathBank